# Acetylene Drug Metabolism (SMP0130501, PW132169)

Organism: Homo sapiens
Category: Metabolite Pathway / Metabolic

## Proteins
Solute carrier organic anion transporter family member 1B1 (SLCO1B1, Q9Y6L6)

## Compounds and other labels in the diagram
Liver

## Description
Acetylene is a drug that is not metabolized by the human body as determined by current research and biotransformer analysis. Acetylene passes through the liver and is then excreted from the body mainly through the kidney.

## References
PMID 29126136, PMID 10358072, PMID 10601278, PMID 10644574